Reaction: O2 + 3-(2,3-Dihydroxyphenyl)propanoate <-> 2-Hydroxy-6-oxonona-2,4-diene-1,9-dioate (SABIO-RK)

Cupriavidus necator: 3-carboxyethylcatechol 2,3-dioxygenase (EC 1.13.11.16).
  3-(2,3-Dihydroxyphenyl)propanoate + O2 => 2-Hydroxy-6-oxonona-2,4-diene-1,9-dioate; rate law Michaelis-Menten; recombinant; pH 8, 20 °C; concentration(3-(2,3-Dihydroxyphenyl)propanoate) 1.42e-06 to 3.55e-05 M, Km(3-(2,3-Dihydroxyphenyl)propanoate) 7.1e-06 M
Escherichia coli: 3-carboxyethylcatechol 2,3-dioxygenase (EC 1.13.11.16).
  3-(2,3-Dihydroxyphenyl)propanoate + O2 => 2-Hydroxy-6-oxonona-2,4-diene-1,9-dioate; rate law Michaelis-Menten; pH 8; specific enz. activity 0.0008 katal g^-1, Km(3-(2,3-Dihydroxyphenyl)propanoate) 2.6e-05 M, kcat 29 s^-1, kcat/Km(3-(2,3-Dihydroxyphenyl)propanoate) 1.1e+06 M^-1 s^-1, concentration(3-(2,3-Dihydroxyphenyl)propanoate) 0.01 M
Escherichia coli: 3-carboxyethylcatechol 2,3-dioxygenase (EC 1.13.11.16), mhpB (P0ABR9). Source: Acid-base catalysis in the extradiol catechol dioxygenase reaction mechanism: site-directed mutagenesis of His-115 and His-179 in Escherichia coli 2,3-dihydroxyphenylpropionate 1,2-dioxygenase (MhpB) (PMID 15491145).
  O2 + 3-(2,3-Dihydroxyphenyl)propanoate => 2-Hydroxy-6-oxonona-2,4-diene-1,9-dioate; rate law Michaelis-Menten; pH 8; kcat 50 s^-1, specific enz. activity 0.0006667 katal g^-1, kcat/Km(3-(2,3-Dihydroxyphenyl)propanoate) 1e+06 M^-1 s^-1, concentration(3-(2,3-Dihydroxyphenyl)propanoate) 0.01 M, Km(3-(2,3-Dihydroxyphenyl)propanoate) 5e-05 M
  O2 + 3-(2,3-Dihydroxyphenyl)propanoate => 2-Hydroxy-6-oxonona-2,4-diene-1,9-dioate
Rhodococcus sp.: 3-carboxyethylcatechol 2,3-dioxygenase (EC 1.13.11.16).
  O2 + 3-(2,3-Dihydroxyphenyl)propanoate => 2-Hydroxy-6-oxonona-2,4-diene-1,9-dioate; recombinant; pH 8.1, 8 °C; Km(3-(2,3-Dihydroxyphenyl)propanoate) 3e-05 M